Pathway figure: Inositide signaling pathway and target agents used to treat gastric cancer and colorectal cancer
Paper: The Inositide Signaling Pathway As a Target for Treating Gastric Cancer and Colorectal Cancer. Hong Jun Kim, et al. Front Physiol. 2016;7:168. PMC4861839, F1
Automatic matches of the figure's words to Homo sapiens gene names (unchecked): PTEN, PDK1, TSC2, TSC1, MTOR, RICTOR
Automatic matches of the figure's words to Mus musculus gene names (unchecked): rs, Pten, Pdk1, Tsc2, Tsc1, Mtor, Rictor

Caption: The inositide signaling pathway and target agents used to treat gastric cancer and colorectal cancer. Phosphatidylinosityo-4,5-bisphosphate [PtdIns(4,5)P2] is converted to phosphatidylinosityo-3,4,5-triphosphate [PtdIns(3,4,5)P3] by phosphoinositide 3-kinase (PI3K) as a result of phosphorylation. Akt/PKB is recruited to the plasma membrane followed by phosphorylation by mammalian target of rapamycin (mTOR) complex2 and 3-phosphoinositide-dependent protein kinase 1 (PDK1). Inactivation of tuberous sclerosis complex (TSC) 2 by Akt leads to degradation of TSC1/TSC2, which permits activation of mTOR. mTOR complex 1 phosphorylates downstream substrates S6 kinase 1(S6K1) and 4E-binding protein 1(4E-BP1), leading to mRNA translation initiation. RTK, receptor tyrosine kinase; GPCR, G-protein coupled receptor.
